Lysozyme RrrD (rrrD, b0555, UniProt P78285)

Organism: Escherichia coli K-12 MG1655
EC: 3.2.1.17
General function: peptidoglycan catabolic process
Specific function: Essential for lysis of bacterial cell wall, by showing cell wall hydrolyzing activity. Exhibits lytic activity against E.coli and S.typhi cell wall substrate.

Gene Ontology:
Function: cell wall macromolecule catabolic process; cytolysis by virus of host cell; defense response to bacterium; lysozyme activity; peptidoglycan catabolic process